Organism: Lachancea kluyveri (strain ATCC 58438 / CBS 3082 / BCRC 21498 / NBRC 1685 / JCM 7257 / NCYC 543 / NRRL Y-12651) (Yeast) (Saccharomyces kluyveri)

Member: Dihydroorotate dehydrogenase (fumarate), gene URA1, UniProt Q7Z892, EC 1.3.98.1
  (S)-dihydroorotate + fumarate = orotate + succinate [RHEA:30059]
  Cofactors: FMN
  Regulation: The activity is independent of the presence of oxygen.
  Location: Cytoplasm
  Function: Catalyzes the conversion of dihydroorotate to orotate with fumarate as the electron acceptor.

Sub-pathway: orotate from (S)-dihydroorotate (quinone route)
Step 1 of 1: Dihydroorotate dehydrogenase (quinone), mitochondrial, gene URA9, UniProt Q6V3W9, EC 1.3.5.2
  (S)-dihydroorotate + a quinone = orotate + a quinol [RHEA:30187]
  Cofactors: FMN
  Regulation: The activity is dependent of the presence of oxygen.
  Location: Mitochondrion inner membrane; Single-pass membrane protein
  Function: Catalyzes the conversion of dihydroorotate to orotate with quinone as electron acceptor.

Pathway: UMP biosynthesis via de novo pathway (pyrimidine metabolism) in Lachancea kluyveri (strain ATCC 58438 / CBS 3082 / BCRC 21498 / NBRC 1685 / JCM 7257 / NCYC 543 / NRRL Y-12651) (Yeast) (Saccharomyces kluyveri).
